MFS transporter, CP family, 2-nitroimidazole transporter
KEGG ortholog K25494
Symbol: nimT

[Functional classification]
  KEGG Orthology (KO) > Brite Hierarchies > Protein families: signaling and cellular processes > Transporters
  Transporters > Major facilitator superfamily (MFS) > Organic acid transporters > Cyanate porter (CP) family

[Genes in model organisms]
  Escherichia coli K-12 MG1655: nimT

[Cross-references]
  COG: COG2807
  TC: 2.A.1.17.3

[References]
  Ogasawara H et al. Role of transcription factor NimR (YeaM) in sensitivity control of Escherichia coli to 2-nitroimidazole. FEMS Microbiol Lett 362:1-8 (2015) PMID:25790494
